Reaction: Phosphatidylcholine(18:0/18:1(9Z)) + H2O = 1-octadecanoyl,2-(9Z)-octadecenoyl-sn-glycerol 3-phosphate + choline
Not balanced or not checked.
Compounds:
- Phosphatidylcholine(18:0/18:1(9Z)) (MNXM1093751; biggM:pc1801819Z)
- H2O (WATER; mnx:WATER), H2O, charge 0, SMILES [H]O[H]
- 1-octadecanoyl,2-(9Z)-octadecenoyl-sn-glycerol 3-phosphate (MNXM145678; biggM:pa1801819Z)
- choline (MNXM90; chebi:15354), C5H14NO, charge 1, SMILES C[N+](C)(C)CCO

The same reaction in each source database:
- BiGG: Choline C5H14NO + H+ + 1-octadecanoyl,2-(9Z)-octadecenoyl-sn-glycerol 3-phosphate = H2O H2O + Phosphatidylcholine(18:0/18:1(9Z))

Names: Phospholipase D (18:0/18:1(9Z)) (phosphatidylcholine)

Source identifiers: BiGG PLDPC_STC_OLE_c
MetaNetX MNXR162177
